Undecaprenylphosphate (cpd00286) in ModelSEED biochemistry

formula C55H89O4P, charge -2, mass 845.0; SMILES CC(C)=CCC/C(C)=C/CC/C(C)=C/CC/C(C)=C/CC/C(C)=C/CC/C(C)=C/CC/C(C)=C/CC/C(C)=C/CC/C(C)=C/CC/C(C)=C/CC/C(C)=C/COP(=O)([O-])[O-]; InChIKey UFPHFKCTOZIAFY-RDQGWRCRSA-L

Synonyms: (2E,6E,10E,14E,18E,22E,26E,30E,34E,38E)-3,7,11,15,19,23,27,31,35,39,43-undecamethyltetratetraconta-2,6,10,14,18,22,26,30,34,38,42-undecaen-1-yl phosphate; all-trans-undecaprenyl phosphate; all-trans-Undecaprenyl phosphate; all-trans-undecaprenyl phosphate(2-); undecaprenyl phosphate dianion

KEGG C00348; MetaCyc UNDECAPRENYL-P; ChEBI 57654; BiGG udcpp

Formed in:
- ATP + Undecaprenol => ADP + H+ + Undecaprenylphosphate (rxn03900, EC 2.7.1.66)
- H2O + Bactoprenyl diphosphate => Phosphate + H+ + Undecaprenylphosphate (rxn03901, EC 3.6.1.27)
- core oligosaccharide lipid A + undecaprenyl phosphate-4-amino-4-deoxy-L-arabinose <=> 2 H+ + Undecaprenylphosphate + 4-Amino-4-deoxy-L-arabinose modified core oligosaccharide lipid A (rxn08772)
- Undecaprenylphosphate [outside] <=> Undecaprenylphosphate [inside] (rxn09346)
- Prenol-45n teichoic acid + Peptidoglycan polymer (n-1 subunits) <=> H+ + Undecaprenylphosphate + glycerol teichoic acid (n=45), linked, unsubstituted (rxn10194, EC 3.6.3.40)
- Prenol-45n teichoic acid-glucose substituted + Peptidoglycan polymer (n-1 subunits) <=> H+ + Undecaprenylphosphate + glycerol teichoic acid (n=45), linked, glucose substituted (rxn10195, EC 3.6.3.40)
- Prenol-45n teichoic acid-alanine substituted + Peptidoglycan polymer (n-1 subunits) <=> H+ + Undecaprenylphosphate + glycerol teichoic acid (n=45), linked, D-ala substituted (rxn10196, EC 3.6.3.40)
- ATP + all-trans-undecaprenol <=> ADP + H+ + Undecaprenylphosphate (rxn49569)
Consumed in:
- UDP-galactose + Undecaprenylphosphate <=> UMP + alpha-D-Galactosyl-diphosphoundecaprenol (rxn01119, EC 2.7.8.6)
- Undecaprenylphosphate + UDP-N-acetylmuramoyl-L-alanyl-D-glutamyl-L-lysyl-D-alanyl-D-alanine <=> UMP + N-acetylmuramoyl-L-alanyl-D-glutamyl-L-lysyl-D-alanyl-D-alanine-diphosphoundecaprenol (rxn03902)
- Undecaprenylphosphate + UDPMurAc(oyl-L-Ala-D-gamma-Glu-L-Lys-D-Ala-D-Ala) <=> UMP + MurAc(oyl-L-Ala-D-gamma-Glu-L-Lys-D-Ala-D-Ala)-diphospho- undecaprenol (rxn03903, EC 2.7.8.13)
- Undecaprenylphosphate + UDP-N-acetylmuramoyl-L-alanyl-D-glutamyl-6-carboxy-L-lysyl-D-alanyl- D-alanine <=> UMP + Undecaprenyl-diphospho-N-acetylmuramoyl-L-alanyl-D-glutamyl-meso-2-6-diaminopimeloyl-D-alanyl-D-alanine (rxn03904, EC 2.7.8.13)
- GDP-mannose + Undecaprenylphosphate <=> GDP + D-Mannosyl-1-phosphoundecaprenol (rxn05021, EC 2.4.1.54)
- Undecaprenylphosphate + UDP-L-Ara4FN <=> UDP + Undecaprenyl phosphate alpha-L-Ara4FN (rxn07476, EC 2.4.2.-, 2.7.8.30)
- UDP-N-acetylglucosamine + Undecaprenylphosphate <=> UMP + Undecaprenyl diphospho N-acetyl-glucosamine (rxn08040, EC 2.7.8.33)
- Undecaprenylphosphate + uridine 5''-diphospho- <=> UDP + undecaprenyl phosphate-4-amino-4-formyl-L-arabinose (rxn09364)
- Undecaprenylphosphate + uridine 5''-diphospho-one <=> UDP + H+ + undecaprenyl phosphate-4-amino-4-formyl-L-arabinose (rxn10382)
- Undecaprenylphosphate + UDP-N-glycolylmuramoyl-L-alanyl-D-glutamyl-meso-2,6-diaminopimeloyl-D-alanyl-D-alanine <=> UMP + Undecaprenyl-diphospho-N-glycolylmuramoyl-L-alanyl-D-glutamyl-meso-2,6-diaminopimeloyl-D-alanyl-D-alanine (rxn10778)
- Undecaprenylphosphate + UDP-N-acetyl fucosamine <=> UMP + Fuc2NAc-PP-Undecaprenyl (rxn13833)